# S-adenosyl-L-methionine:2-[(3S)-3-carboxy-3-aminopropyl]-L-histidine-[translation elongation factor 2] methyltransferase (diphthine methyl ester-[translation elongation factor 2]-forming)
KEGG reaction R11165

Equation:
4 S-Adenosyl-L-methionine + Peptide 2-(3-carboxy-3-aminopropyl)-L-histidine <=> 4 S-Adenosyl-L-homocysteine + Peptide diphthine methyl ester

Compounds:
S-Adenosyl-L-methionine (C00019, C15H22N6O5S)
S-Adenosyl-L-homocysteine (C00021, C14H20N6O5S)
Peptide 2-(3-carboxy-3-aminopropyl)-L-histidine (C04441, C11H15N5O4R2)
Peptide diphthine methyl ester (C21151, C15H24N5O4R2)

Substrate-product pairs:
S-Adenosyl-L-methionine / S-Adenosyl-L-homocysteine (RC00003)
Peptide 2-(3-carboxy-3-aminopropyl)-L-histidine / Peptide diphthine methyl ester (RC03382)

Enzymes:
diphthine methyl ester synthase (EC 2.1.1.314)

Orthologs:
diphthine methyl ester synthase (DPH5, K00586): human DPH5; budding yeast DPH5; Arabidopsis AT4G31790
